Caption: Glutathione distribution in subcellular compartments. GSH (γ- L-glutamyl-L-cysteinyl-glycine), a water-soluble tripeptide formed by the amino-acids glutamic acid, cysteine and glycine, is considered the major non-protein low molecular weight modulator of redox processes and the most important thiol reducing agent of the cell. (1) ATP-dependent GSH biosynthesis occurs in the cytosol of the cell and cysteine (red) and glutamate cysteine ligase (gray) are rate-limiting factors for its production. (2) Extracellular GSH is enzymatically degraded on the surface of the cells by γ-glutamyl transpeptidase generating the γ-glutamyl fraction (taken into the cell as γ-glutamyl-amino acid that can be metabolized to release the amino acid and 5-oxoproline, which can then be converted into glutamate to be used in the synthesis of GSH) and the cysteinyl-glycine fraction; and by dipeptidases splitting cysteinyl-glycine generating cysteine and glycine that are taken into the cell. (3) To allow normal cell function, it is essential to maintain an optimal GSH: GSSG ratio throughout all cell compartments. (4) The inner mitochondrial membrane system transport, that involves dicarboxylate and 2-oxoglutarate anion transporters, allows the passage of negatively charged GSH from the cytosol to the mitochondria. (5) GSH is present in both reduced (GSH) and oxidized (GSSG) states, and reduced GSH is maintained by GSH reductase, a cytosolic NADPH-dependent enzyme. GSSG returns to the reduced state by the NADPH-dependent activity of glutathione reductase. NADPH is rapidly regenerated from NADP + using electrons derived from catabolism of substrate molecules, such as glucose or isocitric and malic acid (pentose phosphate pathway). Reduced GSH neutralizes cellular hydroperoxides through GSH peroxidase activity.
Paper: Glutathione: A Samsonian life-sustaining small molecule that protects against oxidative stress, ageing and damaging inflammation. Carlos A. Labarrere, et al. Front Nutr. 2022;9:1007816. PMC9664149, F2
Pathway figure: Glutathione: A Samsonian life-sustaining small molecule that protects against oxidative stress, ageing and damaging inflammation
